Reactions and enzymes of one metabolic pathway
- phosphoinositide 5-phosphatase (EC 3.1.3.36) [Homo sapiens FIG4, INPP5B, INPP5E, INPP5K, OCRL, INPP5J, INPP5D, SYNJ1, SYNJ2; Mus musculus Fig4, Inpp5b, Inpp5e, Inpp5k, Ocrl, Inpp5j, Ptprq, Inpp5d, Synj1, Synj2; Saccharomyces cerevisiae S288C INP51, INP52, INP53, INP54; Arabidopsis thaliana IP5P3, IP5P6, IP5P7, IP5P9, IP5P11, IP5P14, IP5P15]; inositol-polyphosphate 5-phosphatase (EC 3.1.3.56) [Homo sapiens INPP5A, INPP5B, INPP5K, OCRL, INPP5J, INPP5D; Mus musculus Inpp5a, Inpp5b, Inpp5k, Ocrl, Inpp5j, Inpp5d; Arabidopsis thaliana IP5P1, IP5P2, IP5P12, IP5P13]: D-myo-inositol 1,4,5-trisphosphate + H2O = D-myo-inositol 1,4-bisphosphate + phosphate
   note: natural substrates
   ids: KEGG R03394; MetaCyc 3.1.3.56-RXN; SABIO-RK 3198; BRENDA BR48156,BS390571
- inositol-1,4-bisphosphate 1-phosphatase (EC 3.1.3.57) [Homo sapiens BPNT1, INPP1; Mus musculus Bpnt1, Inpp1; Arabidopsis thaliana SAL1, SAL2, SAL3, SAL4]; 3'(2'),5'-bisphosphate nucleotidase (EC 3.1.3.7) [Homo sapiens BPNT1, BPNT2; Mus musculus Bpnt1, Bpnt2; Saccharomyces cerevisiae S288C MET22; Escherichia coli K-12 cysQ; Arabidopsis thaliana SAL1, SAL2, SAL3, SAL4, AHL, At4g05090; Bacillus subtilis subsp. subtilis str. 168 nrnA]: 1D-myo-inositol 1,4-bisphosphate + H2O = 1D-myo-inositol 4-phosphate + phosphate
   note: natural substrates
   ids: KEGG R03393; MetaCyc 3.1.3.57-RXN; SABIO-RK 3197; BRENDA BR48159
- acid phosphatase (EC 3.1.3.2) [Homo sapiens ACP7, ACP5, ACP1, ACP2, ACP3; Mus musculus Acp7, Acp5, Acp1, Acp2, Acp3; Saccharomyces cerevisiae S288C PHO3, PHO5, PHO11, PHO12, DIA3, LTP1; Escherichia coli K-12 aphA; Arabidopsis thaliana PAP10, PAP11, PAP12, PAP13, PAP15, PAP17, PAP18, PAP19, PAP20, PAP21, PAP22, PAP23]; inositol-phosphate phosphatase (EC 3.1.3.25) [Homo sapiens IMPA1, IMPA2; Mus musculus Impa1, Impa2; Saccharomyces cerevisiae S288C INM1, INM2; Escherichia coli K-12 suhB; Arabidopsis thaliana HISN7, IMPL1, VTC4; Bacillus subtilis subsp. subtilis str. 168 suhB]: myo-inositol 4-phosphate + H2O = myo-inositol + phosphate
   note: Acts on five of the six isomers of myo-inositol phosphate, all except myo-inositol 2-phosphate, but does not act on myo-inositol bearing more than one phosphate group. It also acts on adenosine 2'-phosphate (but not the 3'- or 5'- phosphates), sn-glycerol 3-phosphate and glycerol 2-phosphate. Two isoforms are known |CITS: [9322233]|.; natural substrates
   ids: KEGG R01186; MetaCyc RXN-10952,RXN-10954; SABIO-RK 1423; BRENDA BS364540
Gene names in square brackets are Swiss-Prot proteins with that EC number.

Pathway: D-myo-inositol (1,4,5)-trisphosphate degradation (MetaCyc pathway; reactions matched in BKMS-react)